Gp1bb (MGI:MGI:107852)
GO-CAM causal activity model. Organism: Mus musculus.

Annotated activities:
- Gp1bb acts causally upstream of or within cell adhesion [PMID 9259114]
Other statements:
- Gp1bb (located in plasma membrane) [PMID 9259114]